Pathway figure: Working model that TMEM116 oncogenic signaling in cell motility and tumor metastasis
Paper: TMEM116 is required for lung cancer cell motility and metastasis through PDK1 signaling pathway. Suhong Zhang, et al. Cell Death Dis. 2021 Dec;12(12):1086. PMC8599864, F7

Caption: TMEM116 is required for lung cancer cell growth, motility and invasion. PDK1 signaling via AKT/FOXO3A/TAp63 is thought to be involved in this progression.
